GRIA3
Organism: Homo sapiens
Identifier: P42263
Protein name: Glutamate receptor 3

Regulation collected from pathway and interaction resources:
1. GLS2+SLC17A6 complex acts on GRIA3 [CellChatDB, CellPhoneDB; PMID 14612154, 24155668]
2. GLS2+SLC17A7 complex acts on GRIA3 [CellChatDB, CellPhoneDB; PMID 14612154, 24155668]
3. GLS2+SLC17A8 complex acts on GRIA3 [CellChatDB, CellPhoneDB; PMID 14612154, 24155668]
4. GLS2+SLC1A1 complex acts on GRIA3 [CellChatDB, CellPhoneDB; PMID 14612154, 24155668]
5. GLS2+SLC1A2 complex acts on GRIA3 [CellChatDB, CellPhoneDB; PMID 14612154, 24155668]
6. GLS2+SLC1A3 complex acts on GRIA3 [CellChatDB, CellPhoneDB; PMID 14612154, 24155668]
7. GLS2+SLC1A6 complex acts on GRIA3 [CellChatDB, CellPhoneDB; PMID 14612154, 24155668]
8. GLS2+SLC1A7 complex acts on GRIA3 [CellChatDB, CellPhoneDB; PMID 14612154, 24155668]
9. GLS+SLC17A6 complex acts on GRIA3 [CellChatDB, CellPhoneDB; PMID 14612154, 24155668]
10. GLS+SLC17A7 complex acts on GRIA3 [CellChatDB, CellPhoneDB; PMID 14612154, 24155668]
11. GLS+SLC17A8 complex acts on GRIA3 [CellChatDB, CellPhoneDB; PMID 14612154, 24155668]
12. GLS+SLC1A1 complex acts on GRIA3 [CellChatDB, CellPhoneDB; PMID 14612154, 24155668]
13. GLS+SLC1A2 complex acts on GRIA3 [CellChatDB, CellPhoneDB; PMID 14612154, 24155668]
14. GLS+SLC1A3 complex acts on GRIA3 [CellChatDB, CellPhoneDB; PMID 14612154, 24155668]
15. GLS+SLC1A6 complex acts on GRIA3 [CellChatDB, CellPhoneDB; PMID 14612154, 24155668]
16. GLS+SLC1A7 complex acts on GRIA3 [CellChatDB, CellPhoneDB; PMID 14612154, 24155668]
17. IQSEC2 (IQ motif and SEC7 domain-containing protein 2) activates GRIA3 [SIGNOR; PMID 27009485]
18. LYN (Tyrosine-protein kinase Lyn) acts on GRIA3 [HPRD, PhosphoPoint; PMID 9892356]
19. SHANK3 (SH3 and multiple ankyrin repeat domains protein 3) activates GRIA3 [SIGNOR; PMID 28179641]
20. AR (Androgen receptor) regulates transcription of GRIA3 [HTRIdb; PMID 20610535]
21. hsa-miR-124-3p targets the mRNA of GRIA3 [miRTarBase; PMID 23595422, 27013590]
22. hsa-miR-212-5p targets the mRNA of GRIA3 [miRTarBase; PMID 34652536]
23. Binding partners, no direction known: PICK1 [HINT, HPRD, Lit-BM-17; PMID 10027300, 11891216]

Intercellular roles and location: cell surface, extracellular, intracellular, ion channel, peripheral, plasma membrane, receptor, transmembrane, transporter
NetPath pathways: Brain-derived neurotrophic factor (BDNF)